A KEGG ortholog group

## Pathways
* ABC transporters (map02010)

## Functional classification
* KEGG Orthology (KO) > Brite Hierarchies > Protein families: signaling and cellular processes > Transporters
* Transporters > ABC transporters, prokaryotic type > Phosphate and amino acid transporters > Glutamine transporter

The ortholog described above: glutamine transport system permease protein
KEGG ortholog K10037
Symbol: glnP

## Genes in model organisms
* Escherichia coli K-12 MG1655: glnP

## Cross-references
* COG: COG0765
* TC: 3.A.1.3.2 3.A.1.3.25

## References
* Walshaw DL et al. Distribution of a sub-class of bacterial ABC polar amino acid transporter and identification of an N-terminal region involved in solute specificity. FEBS Lett 414:397-401 (1997) PMID:9315727
* Nohno T et al. Cloning and complete nucleotide sequence of the Escherichia coli glutamine permease operon (glnHPQ). Mol Gen Genet 205:260-9 (1986) PMID:3027504
